MNXR153723: N Acetyl D Galactosamine 6 phosphate isomerase

Reaction: D-galactosamine 6-phosphate + H2O = NH4(+) + alpha-D-tagatopyranose 1-phosphate
Mass and charge balanced.
EC numbers: 3.5.99; 5.3.1.-

The same reaction in each source database:
- BiGG GALAM6PISO (N Acetyl D Galactosamine 6 phosphate isomerase): Ammonium + D-Tagatose 6-phosphate = H2O H2O + D Galactosamine 6 phosphate C6H14NO8P
- Rhea 47680: D-galactosamine 6-phosphate + H2O = D-tagatopyranose 1-phosphate + NH4(+)
